CWC25
Organism: Homo sapiens
Identifier: Q9NXE8
Protein name: Pre-mRNA-splicing factor CWC25 homolog

Regulation collected from pathway and interaction resources:
1. Signalling regulators without a cited paper, each acts on CWC25: CHEK1 [HPRD, PhosphoSite, iPTMnet, phosphoELM]
2. Phosphorylation at Ser337 by CHEK1 [HPRD, PhosphoSite, phosphoELM]
3. Binding partners, no direction known: CCDC85B [HPRD, SPIKE; PMID 16189514]

Intercellular roles and location: intracellular